sodium cholate (cpd30690) in ModelSEED biochemistry

Formed in:
- sodium cholate [inside] <=> sodium cholate [outside] (rxn39218)